# eptC, LPS heptose I phosphoethanolamine transferase (Escherichia coli K-12)

Lipid-related gene in the LIPID MAPS Proteome Database (LMP007745). Gene ID 948458. UniProt P0CB39.

Synonyms: ECK3946; JW3927; cptA; yijP
Summary: YijP has similarity to YijP of Escherichia coli K1, which is required for that strain to invade brain microvascular endothelial cells and thereby cross the blood-brain barrier . [More information is available at EcoCyc: EG11914].
Function: Catalyzes the addition of a phosphoethanolamine moiety to the outer membrane lipopolysaccharide core. {ECO:0000250}.
Pathway: Bacterial outer membrane biogenesis; LPS core biosynthesis.
Similarity: Belongs to the phosphoethanolamine transferase family. EptC/CptA subfamily. {ECO:0000305}.
Subcellular Location: Cell inner membrane {ECO:0000269 PubMed:16079137}; Multi-pass membrane protein {ECO:0000269 PubMed:16079137}.
Subunit: Forms a complex with an unidentified protein of approximately 36 kDa. {ECO:0000269 PubMed:16079137}.
GO function: phosphotransferase activity, phosphate group as acceptor (IMP); sulfuric ester hydrolase activity (IEA)
GO process: lipopolysaccharide core region biosynthetic process (IMP)
GO component: integral component of membrane (IEA); plasma membrane (IEA)
Domains: Alkaline phosphatase-like, alpha/beta/alpha; Alkaline-phosphatase-like, core domain; DUF1705; Sulfatase